Relations of Homo sapiens ADAMTSL1 in Comparative Toxicogenomics Database, through Pathway Commons
Gene-to-gene relations here were derived automatically, often by joining two papers through a shared chemical. They need not mean that one gene acts on the other.

ADAMTSL1 has its expression controlled by INS [PMID 28628672]; TGFB1 [PMID 30165855].
ADAMTSL1 is affected by 17beta-estradiol [PMID 30165855]; 2-palmitoylglycerol [PMID 37199045]; 3-isobutyl-1-methyl-7H-xanthine [PMID 28628672]; 4,4'-sulfonyldiphenol [PMID 28628672]; Arsenic [PMID 25304211]; Bisphenol B [PMID 34186270]; N(alpha)-methyl-L-tryptophan [PMID 31054353]; Resveratrol [PMID 23557933]; aflatoxin B1 [PMID 30157460]; arsenite(3-) [PMID 23974009]; benzo[a]pyrene [PMID 22316170]; benzo[e]pyrene [PMID 30157460]; bisphenol A [PMID 31601247, 34186270]; bisphenol F [PMID 28628672]; cobalt dichloride [PMID 19320972]; copper(II) sulfate [PMID 19549813]; dexamethasone [PMID 28628672]; doxorubicin [PMID 29803840]; entinostat [PMID 27188386]; ethylparaben [PMID 37690743]; fulvestrant [PMID 31601247]; indometacin [PMID 28628672]; methapyrilene [PMID 30157460]; nickel atom [PMID 25583101]; nickel sulfate [PMID 22714537].
ADAMTSL1 is affected by silicon dioxide [PMID 25895662]; sunitinib [PMID 31533062]; toluene [PMID 26717081]; triclosan [PMID 30510588]; valproic acid [PMID 28001369, 29154799].